MNXR154404: R 3 Hydroxyacid Acyl CoA Synthetase Acetylthio C40

Reaction: 3 Hydroxy 4 acetylthiobutanoic acid (MNXM1092433) + ATP (MNXM3) + CoA (MNXM727276) = 3 Hydroxy 4 acetylthiobutanyl CoA (MNXM1092434) + diphosphate (MNXM11) + AMP (MNXM728294)
Not balanced or not checked.
Compounds:
- 3 Hydroxy 4 acetylthiobutanoic acid (MNXM1092433; biggM:R_3h4atba)
- ATP (MNXM3; chebi:30616), C10H12N5O13P3, charge -4, SMILES NC1=NC=NC2=C1N=CN2[C@@H]1O[C@H](COP(=O)([O-])OP(=O)([O-])OP(=O)([O-])[O-])[C@@H](O)[C@H]1O
- CoA (MNXM727276; chebi:57287), C21H32N7O16P3S, charge -4, SMILES CC(C)(COP(=O)([O-])OP(=O)([O-])OC[C@H]1O[C@@H](N2C=NC3=C2N=CN=C3N)[C@H](O)[C@@H]1OP(=O)([O-])[O-])[C@@H](O)C(=O)NCCC(=O)NCCS
- 3 Hydroxy 4 acetylthiobutanyl CoA (MNXM1092434; biggM:R_3h4atbcoa)
- diphosphate (MNXM11; chebi:33019), HO7P2, charge -3, SMILES [H]OP(=O)([O-])OP(=O)([O-])[O-]
- AMP (MNXM728294; chebi:456215), C10H12N5O7P, charge -2, SMILES NC1=NC=NC2=C1N=CN2[C@@H]1O[C@H](COP(=O)([O-])[O-])[C@@H](O)[C@H]1O

The same reaction in each source database:
- BiGG ACSPHACT40 (R 3 Hydroxyacid Acyl CoA Synthetase Acetylthio C40): AMP C10H12N5O7P + Diphosphate + 3 Hydroxy 4 acetylthiobutanyl CoA = ATP C10H12N5O13P3 + Coenzyme A + 3 Hydroxy 4 acetylthiobutanoic acid
